2,3-dihydroxy-3-methylbutanoate = 3-methyl-2-oxobutanoate + H2O
Rhea reaction RHEA:20936

Left side:
- 2,3-dihydroxy-3-methylbutanoate: CHEBI:11424; formula C5H9O4, charge -1; SMILES CC(C)(O)C(O)C(=O)[O-]
Right side:
- 3-methyl-2-oxobutanoate: CHEBI:11851; formula C5H7O3, charge -1; SMILES CC(C)C(=O)C(=O)[O-]
- H2O [water]: CHEBI:15377; formula H2O, charge 0; SMILES O
Reaction SMILES (left to right): CC(C)(O)C(O)C(=O)[O-]>>CC(C)C(=O)C(=O)[O-].[H]O[H]
Status: approved, chemically balanced.
Cross-references: KEGG R01209
General form of 1 reaction(s):
- (2R)-2,3-dihydroxy-3-methylbutanoate = 3-methyl-2-oxobutanoate + H2O (RHEA:24809)

Literature: PMID:13962154, PMID:13727223, PMID:8325851
